Pathway figure: Epstein-Barr virus interactions with the Bcl-2 protein family and apoptosisEBV infection disrupts normal cell death and survival pathways in various human tumor cells, including lymphocytes, fibroblasts, and epithelial cells
Paper: Epstein-Barr virus interactions with the Bcl-2 protein family and apoptosis in human tumor cells . Qin Fu, et al. J Zhejiang Univ Sci B. 2013 Jan;14(1):8-24. PMC3542954, Fig. 1
Text mining of the figure suggests these Homo sapiens genes: BCR, CD74, IFNG, FAS, BID, BCL2

Caption: Epstein-Barr virus interactions with the Bcl-2 protein family and apoptosisEBV infection disrupts normal cell death and survival pathways in various human tumor cells, including lymphocytes, fibroblasts, and epithelial cells. Interconnected signaling pathways mediate apoptosis. Pro-apoptotic signals are mediated by BZLF1, down-regulating Bcl-2 and Bcl-xL expression involving the repression of CD74 and p65. Pro-survival pathways occur mainly via EBV gene products (shown in light green). The activation of BHRF1 results in repression of the pro-apoptotic proteins BIM, PUMA, and Bid; the activation of BARF1 causes the up-regulation of pro-survival Bcl-2 protein levels; LMP-1 stimulation results in the CTAR1 and CTAR2 regions of LMP-1 interacting with TNFR/CD40, including TARF1, and then activates the NF-κB/c-JNK/AP-1 pathway and CAM-1, and finally up-regulates bfl-1 and Bcl-2 expression. In addition, the activation of LMP-1 inhibits or activates MCL-1; MIR-BART5 stimulation results in the repression of the pro-apoptotic protein PUMA; the activation of LMP2A results in activation of the Ha-Ras, PI3K/Akt pathway and the Raf/MEK/ERK pathway as well as NF-κB, and then increases the expression of Bcl-xL and Bcl-2. All of these result eventually in the inhibition of apoptosis. Unfortunately, the results of other interactions are not clear. BHRF1 is known to interact with the pro-apoptotic proteins Bok, BAK, BOD, and BIK. BALF1 interacts with Bax and BAK. Likewise, EBNA2 interacts with the pro-survival proteins Bcl2L1, Bcl-2, and MCL-1 and the pro-apoptotic proteins BIM and Bid. EBNA3A and EBENA3C inhibit BIM expression, and EBNA3C targets BIM directly. EBER-1 and EBER-2 up-regulate Bcl-2 expression by inhibiting PKR or MAPK and C-jun. EBNA2, mimicking Notch-IC, activates CBF-1 to up-regulate bfl-1. EBV also impacts the apoptosis pathway via the FAS/IFN-γ receptor and by binding to ced4/Apaf-1. Interestingly, the Bcl-2 family members, with which diverse EBV gene products interact, are essential in the ‘decision’ step of apoptosis, and then the activation of caspases mediates the ‘execution’ phase. These are both important steps in apoptosis
